D-alanine biosynthesis in Xylella fastidiosa (strain Temecula1 / ATCC 700964)

Class: Amino-acid biosynthesis

Sub-pathway: D-alanine from L-alanine
Step 1 of 1: Alanine racemase, gene alr (PD_1823), UniProt Q87AK1, EC 5.1.1.1
  L-alanine = D-alanine [RHEA:20249]
  Cofactors: pyridoxal 5'-phosphate
  Evidence for the pathway: by sequence model
